Pathway: ADP-L-glycero-beta-D-manno-heptose biosynthesis
Organism: Acidiphilium cryptum (strain JF-5)

Class: Nucleotide-sugar biosynthesis

Sub-pathway: ADP-L-glycero-beta-D-manno-heptose from D-glycero-beta-D-manno-heptose 7-phosphate
Step 1 of 4: Bifunctional protein HldE, gene hldE (Acry_0354), UniProt A5FVE7, EC 2.7.1.167, 2.7.7.70
  D-glycero-beta-D-manno-heptose 7-phosphate + ATP = D-glycero-beta-D-manno-heptose 1,7-bisphosphate + ADP + H(+) [RHEA:27473]
  D-glycero-beta-D-manno-heptose 1-phosphate + ATP + H(+) = ADP-D-glycero-beta-D-manno-heptose + diphosphate [RHEA:27465]
  Evidence for the pathway: by sequence model
Step 3 of 4: Bifunctional protein HldE, gene hldE (Acry_0354), UniProt A5FVE7, EC 2.7.1.167, 2.7.7.70
  D-glycero-beta-D-manno-heptose 7-phosphate + ATP = D-glycero-beta-D-manno-heptose 1,7-bisphosphate + ADP + H(+) [RHEA:27473]
  D-glycero-beta-D-manno-heptose 1-phosphate + ATP + H(+) = ADP-D-glycero-beta-D-manno-heptose + diphosphate [RHEA:27465]
  Function: Catalyzes the phosphorylation of D-glycero-D-manno-heptose 7-phosphate at the C-1 position to selectively form D-glycero-beta-D-manno-heptose-1,7-bisphosphate.
  Function: Catalyzes the ADP transfer from ATP to D-glycero-beta-D-manno-heptose 1-phosphate, yielding ADP-D-glycero-beta-D-manno-heptose.
  Evidence for the pathway: by sequence model
